Kinetic measurements of one enzymatic reaction
Geobacillus stearothermophilus: geranylgeranyl diphosphate synthase (EC 2.5.1.29), Q08291. Source: Conversion from farnesyl diphosphate synthase to geranylgeranyl diphosphate synthase by random chemical mutagenesis (PMID 8626566).
  forward direction
  values for mutant Y81H/L275S, pH 8.5, 55.0 °C: Km(Isopentenyl diphosphate) 9.4e-06 M, Km(trans,trans-Farnesyl diphosphate) 1.73e-05 M
  values for mutant L34V/R59Q, pH 8.5, 55.0 °C: Km(Isopentenyl diphosphate) 1.57e-05 M, Km(trans,trans-Farnesyl diphosphate) 8.1e-06 M
  values for mutant V157A/H182Y, pH 8.5, 55.0 °C: Km(Isopentenyl diphosphate) 1.09e-05 M, Km(trans,trans-Farnesyl diphosphate) 2.21e-05 M
  values for mutant Y81H/P239R/A265T, pH 8.5, 55.0 °C: Km(Isopentenyl diphosphate) 6.1e-06 M, Km(trans,trans-Farnesyl diphosphate) 5.6e-06 M
Homo sapiens: geranylgeranyl diphosphate synthase (EC 2.5.1.29), GGPS1 (O95749). Source: The crystal structure of human geranylgeranyl pyrophosphate synthase reveals a novel hexameric arrangement and inhibitory product binding (PMID 16698791).
  forward direction; rate law Michaelis-Menten; recombinant; pH 7.7, 37 °C; Vmax 0.2117 mol s^-1 mol^-1, concentration(Isopentenyl diphosphate) 0 to 0.0001 M, kcat 0.204 s^-1, Km(Isopentenyl diphosphate) 3e-06 ± 2e-07 M, concentration(unknown compound) 0.0008 mg/ml
  forward direction; rate law Michaelis-Menten; recombinant; pH 7.7, 37 °C; concentration(unknown compound) 0.0008 mg/ml, concentration(trans,trans-Farnesyl diphosphate) 0 to 7e-05 M, Km(trans,trans-Farnesyl diphosphate) 4.2e-06 ± 3e-07 M, kcat 0.204 s^-1
  forward direction; rate law Competitive product inhibition; recombinant; pH 7.7, 37 °C; concentration(unknown compound) 0.0008 mg/ml, concentration(Geranylgeranyl diphosphate) 4e-07 to 4e-05 M, Ki(Geranylgeranyl diphosphate) 2.5e-05 M
Homo sapiens: geranylgeranyl diphosphate synthase (EC 2.5.1.29), GGPS1 (O95749). Source: Bisphosphonates target multiple sites in both cis- and trans-prenyltransferases (PMID 17535895).
  forward direction; recombinant; pH 7, 37 °C; concentration(trans,trans-Farnesyl diphosphate) 5e-07 to 3.2e-05 M, concentration(unknown compound) 0.00376 mg/ml, concentration(Isopentenyl diphosphate) 5e-05 M, Km(trans,trans-Farnesyl diphosphate) 7.1e-07 M
  forward direction; inhibited by Zoledronate; rate law Inhibition; recombinant; pH 7, 37 °C; IC50(Zoledronate) 9.7e-05 M, concentration(Isopentenyl diphosphate) 2.1e-05 M, Ki(Zoledronate) 2.7e-06 M, concentration(trans,trans-Farnesyl diphosphate) 2.35e-05 M, concentration(unknown compound) 0.00376 mg/ml
  forward direction; inhibited by Minodronate; rate law Inhibition; recombinant; pH 7, 37 °C; Ki(Minodronate) 1.8e-06 M, concentration(trans,trans-Farnesyl diphosphate) 2.35e-05 M, IC50(Minodronate) 6.5e-05 M, concentration(unknown compound) 0.00376 mg/ml, concentration(Isopentenyl diphosphate) 2.1e-05 M
  forward direction; inhibited by BPH-364; rate law Inhibition; recombinant; pH 7, 37 °C; concentration(trans,trans-Farnesyl diphosphate) 2.35e-05 M, concentration(Isopentenyl diphosphate) 2.1e-05 M, Ki(BPH-364) 2.3e-07 M, concentration(unknown compound) 0.00376 mg/ml, IC50(BPH-364) 8.2e-06 M
  forward direction; inhibited by BPH-608; rate law Inhibition; recombinant; pH 7, 37 °C; concentration(trans,trans-Farnesyl diphosphate) 2.35e-05 M, Ki(BPH-608) 6e-08 M, concentration(unknown compound) 0.00376 mg/ml, concentration(Isopentenyl diphosphate) 2.1e-05 M, IC50(BPH-608) 2.1e-06 M
  forward direction; inhibited by BPH-628; rate law Inhibition; recombinant; pH 7, 37 °C; concentration(Isopentenyl diphosphate) 2.1e-05 M, Ki(BPH-628) 2e-08 M, concentration(trans,trans-Farnesyl diphosphate) 2.35e-05 M, concentration(unknown compound) 0.00376 mg/ml, IC50(BPH-628) 7.2e-07 M
  forward direction; inhibited by BPH-629; rate law Inhibition; recombinant; pH 7, 37 °C; IC50(BPH-629) 4e-06 M, concentration(unknown compound) 0.00376 mg/ml, concentration(Isopentenyl diphosphate) 2.1e-05 M, concentration(trans,trans-Farnesyl diphosphate) 2.35e-05 M, Ki(BPH-629) 1.1e-07 M
  forward direction; inhibited by BPH-675; rate law Inhibition; recombinant; pH 7, 37 °C; IC50(BPH-675) 2.6e-06 M, Ki(BPH-675) 7e-08 M, concentration(unknown compound) 0.00376 mg/ml, concentration(trans,trans-Farnesyl diphosphate) 2.35e-05 M, concentration(Isopentenyl diphosphate) 2.1e-05 M
  forward direction; inhibited by BPH-676; rate law Inhibition; recombinant; pH 7, 37 °C; concentration(unknown compound) 0.00376 mg/ml, concentration(Isopentenyl diphosphate) 2.1e-05 M, Ki(BPH-676) 1.1e-07 M, concentration(trans,trans-Farnesyl diphosphate) 2.35e-05 M, IC50(BPH-676) 4.1e-06 M
Saccharomyces cerevisiae: geranylgeranyl diphosphate synthase (EC 2.5.1.29), BTS1 (Q12051). Source: Crystal structure of type-III geranylgeranyl pyrophosphate synthase from Saccharomyces cerevisiae and the mechanism of product chain length determination (PMID 16554305).
  forward direction; rate law Michaelis-Menten; recombinant; pH 7.5, 25 °C; concentration(trans,trans-Farnesyl diphosphate) 2.5e-07 to 3.2e-05 M, concentration(unknown compound) 2e-07 M, kcat 0.025 ± 0.004 s^-1, Km(trans,trans-Farnesyl diphosphate) 3.2e-06 ± 3e-07 M, concentration(Isopentenyl diphosphate) 5e-05 M
  forward direction; rate law Michaelis-Menten; recombinant; pH 7.5, 25 °C; kcat 0.025 ± 0.004 s^-1, concentration(unknown compound) 2e-07 M, concentration(Isopentenyl diphosphate) 2.5e-07 to 0.0004 M, concentration(trans,trans-Farnesyl diphosphate) 2e-05 M, Km(Isopentenyl diphosphate) 8e-07 ± 2e-07 M
  forward direction
Saccharomyces cerevisiae: geranylgeranyl diphosphate synthase (EC 2.5.1.29), BTS1 (Q12051). Source: Bisphosphonates target multiple sites in both cis- and trans-prenyltransferases (PMID 17535895).
  forward direction; recombinant; pH 7.5, 25 °C; concentration(Isopentenyl diphosphate) 5e-05 M, concentration(unknown compound) 2.5e-08 M, Km(trans,trans-Farnesyl diphosphate) 3.2e-06 M, concentration(trans,trans-Farnesyl diphosphate) 5e-07 to 3.2e-05 M
  forward direction; inhibited by Zoledronate; rate law Inhibition; recombinant; pH 7.5, 25 °C; concentration(trans,trans-Farnesyl diphosphate) 5e-07 to 3.2e-05 M, concentration(unknown compound) 2.5e-08 M, Ki(Zoledronate) 2.6e-07 M, concentration(Isopentenyl diphosphate) 1e-05 M, IC50(Zoledronate) 6.6e-07 M
  forward direction; inhibited by Minodronate; rate law Inhibition; recombinant; pH 7.5, 25 °C; Ki(Minodronate) 1.3e-07 M, concentration(Isopentenyl diphosphate) 1e-05 M, concentration(unknown compound) 2.5e-08 M, concentration(trans,trans-Farnesyl diphosphate) 5e-07 to 3.2e-05 M, IC50(Minodronate) 3.4e-07 M
  forward direction; inhibited by BPH-364; rate law Inhibition; recombinant; pH 7.5, 25 °C; concentration(Isopentenyl diphosphate) 1e-05 M, Ki(BPH-364) 1e-08 M, concentration(trans,trans-Farnesyl diphosphate) 5e-07 to 3.2e-05 M, IC50(BPH-364) 3e-08 M, concentration(unknown compound) 2.5e-08 M
  forward direction; inhibited by BPH-608; rate law Inhibition; recombinant; pH 7.5, 25 °C; concentration(Isopentenyl diphosphate) 1e-05 M, concentration(trans,trans-Farnesyl diphosphate) 5e-07 to 3.2e-05 M, Ki(BPH-608) 3e-08 M, concentration(unknown compound) 2.5e-08 M, IC50(BPH-608) 7e-08 M
  forward direction; inhibited by BPH-628; rate law Inhibition; recombinant; pH 7.5, 25 °C; Ki(BPH-628) 3e-08 M, IC50(BPH-628) 7e-08 M, concentration(unknown compound) 2.5e-08 M, concentration(Isopentenyl diphosphate) 1e-05 M, concentration(trans,trans-Farnesyl diphosphate) 5e-07 to 3.2e-05 M
  forward direction; inhibited by BPH-629; rate law Inhibition; recombinant; pH 7.5, 25 °C; IC50(BPH-629) 2.8e-07 M, concentration(unknown compound) 2.5e-08 M, concentration(trans,trans-Farnesyl diphosphate) 5e-07 to 3.2e-05 M, Ki(BPH-629) 1.1e-07 M, concentration(Isopentenyl diphosphate) 1e-05 M
  forward direction; inhibited by BPH-675; rate law Inhibition; recombinant; pH 7.5, 25 °C; IC50(BPH-675) 2e-07 M, concentration(trans,trans-Farnesyl diphosphate) 5e-07 to 3.2e-05 M, Ki(BPH-675) 8e-08 M, concentration(unknown compound) 2.5e-08 M, concentration(Isopentenyl diphosphate) 1e-05 M
  forward direction; inhibited by BPH-676; rate law Inhibition; recombinant; pH 7.5, 25 °C; concentration(trans,trans-Farnesyl diphosphate) 5e-07 to 3.2e-05 M, concentration(Isopentenyl diphosphate) 1e-05 M, Ki(BPH-676) 6e-08 M, IC50(BPH-676) 1.4e-07 M, concentration(unknown compound) 2.5e-08 M
Saccharomyces cerevisiae: geranylgeranyl diphosphate synthase (EC 2.5.1.29), BTS1 (Q12051). Source: Combined experimental and theoretical study of long-range interactions modulating dimerization and activity of yeast geranylgeranyl diphosphate synthase (PMID 19245203).
  forward direction; rate law Michaelis-Menten; recombinant; pH 7.5, 25 °C; concentration(Isopentenyl diphosphate) 5e-05 M, kcat 0.025 ± 0.004 s^-1, Km(trans,trans-Farnesyl diphosphate) 3.2e-06 ± 3e-07 M, concentration(trans,trans-Farnesyl diphosphate) 2.5e-07 to 5e-05 M
  forward direction; rate law Michaelis-Menten; recombinant; pH 7.5, 25 °C; concentration(Isopentenyl diphosphate) 2.5e-07 to 5e-05 M, concentration(trans,trans-Farnesyl diphosphate) 2.5e-05 M, kcat 0.025 ± 0.004 s^-1, Km(Isopentenyl diphosphate) 8e-07 ± 2e-07 M
  forward direction
Thermococcus kodakaraensis: geranylgeranyl diphosphate synthase (EC 2.5.1.29). Source: Temperature-dependent modulation of farnesyl diphosphate/geranylgeranyl diphosphate synthase from hyperthermophilic archaea (PMID 15541397).
  forward direction; recombinant; pH 8, 70 °C; concentration(trans,trans-Farnesyl diphosphate) 0 to 5e-05 M, kcat 59 ± 7 s^-1, Km(trans,trans-Farnesyl diphosphate) 1.7e-06 ± 5e-07 M, concentration(unknown compound) 5e-06 to 1e-05 mg/ml, concentration(Isopentenyl diphosphate) 0.0001 M
  forward direction; recombinant; pH 8, 90 °C; concentration(unknown compound) 5e-06 to 1e-05 mg/ml, kcat 73 ± 7 s^-1, Km(trans,trans-Farnesyl diphosphate) 8.1e-07 ± 2e-07 M, concentration(trans,trans-Farnesyl diphosphate) 0 to 5e-05 M, concentration(Isopentenyl diphosphate) 0.0001 M
  forward direction; recombinant; pH 8, 90 °C; concentration(Isopentenyl diphosphate) 0 to 5e-05 M, concentration(trans,trans-Farnesyl diphosphate) 3e-06 M, kcat 77 ± 3 s^-1, concentration(unknown compound) 5e-06 to 1e-05 mg/ml, Km(Isopentenyl diphosphate) 1.6e-05 ± 2e-06 M
  forward direction; recombinant; pH 8, 70 °C; concentration(unknown compound) 5e-06 to 1e-05 mg/ml, concentration(Isopentenyl diphosphate) 0 to 5e-05 M, Km(Isopentenyl diphosphate) 9.4e-06 ± 1e-06 M, kcat 49 ± 2 s^-1, concentration(trans,trans-Farnesyl diphosphate) 3e-06 M

Reaction: Isopentenyl diphosphate + trans,trans-Farnesyl diphosphate <-> Diphosphate + Geranylgeranyl diphosphate (SABIO-RK)